Complex: Ehd4-PACSIN2 complex
Organism: Mammalia
Source: CORUM 5.0

Subunits:
1. Ehd4
2. PACSIN2